Curated chemical-gene interactions, Comparative Toxicogenomics Database
Organism: Homo sapiens

The compound results in decreased activity of protein:
- KCNH2 (PMID 28551711)

Compound: piperidolate (MeSH C010293)
